Possible Homo sapiens genes, matched automatically to the figure's text: DGCR8, DROSHA, DDX1, RAN

Caption: Schematic representation of canonical miRNA biogenesis pathway. The miRNA biogenesis is a multistep process. miRNA genes are transcribed by polymerase II or III resulting in primary precursors (pri-miRNAs). Second, pri-miRNAs are cleaved into pre-miRNA by the Microprocessor complex (Drosha-DGCR8) in the nucleus and then transported from the nucleus to the cytoplasm by Exportin-5-Ran-GTP. Drosha/DGCR8 is subjected to complex regulation by positive and negative factors, represented on the figure. In the cytoplasm, Dicer1, TRBP and Paz protein cleave and digest the pre-miRNA to produce a mature duplex miRNA. The functional strand of the mature miRNA is loaded together with AGO-2 proteins into the RISC. The mature miRNA silences target mRNAs through mRNA cleavage or translational repression
Paper: Dysregulation of microRNA biogenesis in cancer: the impact of mutant p53 on Drosha complex activity. Aymone Gurtner, et al. J Exp Clin Cancer Res. 2016;35:45. PMC4789259, F1
Pathway figure: Canonical miRNA biogenesis pathway
